A drug

## Properties
- Formula: C19H21NO3. HCl
- Exact mass: 347.1288
- Mol weight: 347.83

## Efficacy
- Antidote (morphine), Opioid receptor agonist/antagonist

## Targets
- OPRM1
- OPRK1

## Class
- Analgesic
- DG01586  Opioid receptor antagonist

The drug described above: Nalorphine hydrochloride (USP)
KEGG drug D08248
Also called: Cloridrato de nalorfina (TN); Nalline [veterinary] (TN)

## Classification
- Anatomical Therapeutic Chemical (ATC) classification > V VARIOUS > V03 ALL OTHER THERAPEUTIC PRODUCTS > V03A ALL OTHER THERAPEUTIC PRODUCTS > V03AB Antidotes > V03AB02 Nalorphine
- Drug groups > Analgesic > DG01586  Opioid receptor antagonist > DG01151  Nalorphine
- Target-based classification of drugs > G Protein-coupled receptors > Rhodopsin family > Opioid > OPRM1
- Target-based classification of drugs > G Protein-coupled receptors > Rhodopsin family > Opioid > OPRK1

## Comment
- ATC code: V03AB02
- Chemical structure group: DG01151

## Cross-references
- CAS: 57-29-4
- PubChem: 96024936
- LigandBox: D08248
- NIKKAJI: J231.290E
